Curated chemical-gene interactions, Comparative Toxicogenomics Database
Organism: Rattus norvegicus

The compound binds to protein:
- Oprd1 (PMID 2162496)

Interactions in context:
- Cadmium inhibits the reaction [the compound binds to OPRD1 protein] (PMID 2162496)
- Copper inhibits the reaction [the compound binds to OPRD1 protein] (PMID 2162496)
- Mercury inhibits the reaction [the compound binds to OPRD1 protein] (PMID 2162496)

Compound: enkephalin, Ser(2), Leu(5), Thr(6)- (MeSH C034318)
